Reaction: (2S)-2-hydroxycarboxylate:NADP+ oxidoreductase
KEGG reaction R10786

Equation:
(S)-2-Hydroxyacid + NADP+ <=> 2-Oxo acid + NADPH + H+

Compounds:
  NADPH (C00005, C21H30N7O17P3)
  NADP+ (C00006, C21H29N7O17P3)
  H+ (C00080, H)
  2-Oxo acid (C00161, C2HO3R)
  (S)-2-Hydroxyacid (C15565, C2H3O3R)

Substrate-product pairs:
  NADPH / NADP+ (RC00001)
  2-Oxo acid / (S)-2-Hydroxyacid (RC00501)

Enzymes:
  L-2-hydroxycarboxylate dehydrogenase [NAD(P)+] (EC 1.1.1.375)

Cross-references:
  RHEA: 42771
